MNXR177214: RXN-8392.c

Reaction: (9Z)-octadecenoate (MNXM1364393) = (9Z,12E)-octadecadienoic acid (MNXM173941)
Not balanced or not checked.
Compounds:
- (9Z)-octadecenoate (MNXM1364393; chebi:30823), C18H33O2, charge -1, SMILES CCCCCCCC/C=C\CCCCCCCC(=O)[O-]
- (9Z,12E)-octadecadienoic acid (MNXM173941; chebi:86141), C18H32O2, charge 0, SMILES CCCCC/C=C/C/C=C\CCCCCCCC(=O)O

The same reaction in each source database:
- ModelSEED rxn24889 (RXN-8392.c): Oleate = 2 H+ + 18:2delta9cis,12trans
